phosphoinositide-3,4-bisphosphate
organism not stated, Comparative Toxicogenomics Database, MeSH C118301

Interactions in context:
- KCNQ2 protein binds to phosphoinositide-3,4-bisphosphate (PMID 34509475)
- KCNQ3 protein binds to phosphoinositide-3,4-bisphosphate (PMID 34509475)
